Relations of Homo sapiens BSG in PhosphoSitePlus, through Pathway Commons

BSG has its phosphorylation controlled by FYN [PMID 32291412]; NEK6 [PMID 28684116, 31016558].